Organism: Acidithiobacillus ferrooxidans (strain ATCC 53993 / BNL-5-31) (Leptospirillum ferrooxidans (ATCC 53993))

Sub-pathway: pyruvate from D-glyceraldehyde 3-phosphate
Step 2 of 5: Phosphoglycerate kinase, gene pgk (Lferr_2851), UniProt B5ERJ0, EC 2.7.2.3
  (2R)-3-phosphoglycerate + ATP = (2R)-3-phospho-glyceroyl phosphate + ADP [RHEA:14801]
  Location: Cytoplasm
  Evidence for the pathway: by sequence model
Step 4 of 5: Enolase, gene eno (Lferr_0975), UniProt B5EPM7, EC 4.2.1.11
  (2R)-2-phosphoglycerate = phosphoenolpyruvate + H2O [RHEA:10164]
  Cofactors: Mg(2+)
  Location: Cytoplasm. Secreted. Cell surface
  Function: Catalyzes the reversible conversion of 2-phosphoglycerate (2-PG) into phosphoenolpyruvate (PEP). It is essential for the degradation of carbohydrates via glycolysis.
  Evidence for the pathway: by sequence model

Pathway: glycolysis (carbohydrate degradation) in Acidithiobacillus ferrooxidans (strain ATCC 53993 / BNL-5-31) (Leptospirillum ferrooxidans (ATCC 53993)).
